Pathway figure: Simple metabolic route for producing valuable compounds from lignin-derived aromatics
Paper: Depolymerization and conversion of lignin to value-added bioproducts by microbial and enzymatic catalysis. Caihong Weng, et al. Biotechnol Biofuels. 2021;14:84. PMC8019502, F8

Caption: Simple metabolic route for producing valuable compounds from lignin-derived aromatics. Lignin monomers are converted to acetyl-CoA as a final intermediate of protocatechuate metabolism in β-ketoadipate pathway. Lipid and polyhydroxyalkanoates are generated from the significant intermediate of acetyl-CoA via natural catabolic pathways in Rhodococci opacus (pink) and Pseudomonas putida KT2440 (orange), respectively [, ]. Rhodococcus sp. RHA1 is engineered to accumulate a significant amount of vanillin from feruilic acid by deleting vanillin dehydrogenase (Vdh) gene (green). Cis, cis-muconate has been proved to improve its yield in the engineered strain of P. putida by deletion of muconate cycloisomerase (CatB) gene and insertion of protocatechuate decarboxylase (AroY) gene (blue) []
